MNXR177049: dihydroflavonol,2-oxoglutarate:oxygen oxidoreductase

Reaction: 2-oxoglutarate (MNXM1368744) + Dihydroflavonols (MNXM735412) + O2 (MNXM735438) = CO2 (MNXM13) + succinate (MNXM25) + a flavonol (MNXM737529) + H2O (WATER)
Mass and charge balanced.
EC numbers: 1.14.11.23 (Transferred entry: 1.14.20.6)

The same reaction in each source database:
- ModelSEED rxn24553 (dihydroflavonol,2-oxoglutarate:oxygen oxidoreductase; RXN-7999.c; flavonol synthase): O2 + 2-Oxoglutarate + Dihydroflavonols = H2O + CO2 + Succinate + Flavonols
- ModelSEED rxn28379 (RXN-7999.r; dihydroflavonol,2-oxoglutarate:oxygen oxidoreductase; flavonol synthase): O2 + 2-Oxoglutarate + Dihydroflavonols = H2O + CO2 + Succinate + Flavonols
